heme b biosynthesis II (oxygen-independent) (MetaCyc pathway; reactions matched in BKMS-react)

- uroporphyrinogen decarboxylase (EC 4.1.1.37) [Homo sapiens UROD; Mus musculus Urod; Saccharomyces cerevisiae S288C HEM12; Escherichia coli K-12 hemE; Arabidopsis thaliana HEME1, HEME2; Bacillus subtilis subsp. subtilis str. 168 hemE]: uroporphyrinogen III = coproporphyrinogen III + 4 CO2
   note: natural substrates
   ids: KEGG R03197; MetaCyc UROGENDECARBOX-RXN; BRENDA BR296
- protoporphyrin ferrochelatase (EC 4.98.1.1) [Homo sapiens FECH; Mus musculus Fech; Saccharomyces cerevisiae S288C HEM15; Escherichia coli K-12 efeB, hemH; Arabidopsis thaliana FC1, FC2; Bacillus subtilis subsp. subtilis str. 168 efeB]; protoporphyrin ferrochelatase (EC 4.99.1.1); coproporphyrin ferrochelatase (EC 4.99.1.9) [Bacillus subtilis subsp. subtilis str. 168 cpfC]: protoheme + 2 H+ = protoporphyrin + Fe2+
   note: natural substrates
   ids: KEGG R00310; MetaCyc PROTOHEMEFERROCHELAT-RXN; SABIO-RK 802; BRENDA BR3454
- coproporphyrinogen dehydrogenase (EC 1.3.98.3) [Escherichia coli K-12 hemN]: coproporphyrinogen III + 2 S-adenosyl-L-methionine = protoporphyrinogen IX + 2 CO2 + 2 L-methionine + 2 5'-deoxyadenosine
   note: natural substrates
   ids: KEGG R06895; MetaCyc HEMN-RXN; BRENDA BR48612
- protoporphyrinogen IX dehydrogenase (quinone) (EC 1.3.5.3) [Escherichia coli K-12 hemG]: protoporphyrinogen IX + 3 menaquinone = protoporphyrin IX + 3 menaquinol
   note: natural substrates
   ids: MetaCyc RXN0-6259; BRENDA BS424978
Gene names in square brackets are Swiss-Prot proteins with that EC number.